isosakuranetin
Homo sapiens, Comparative Toxicogenomics Database, MeSH C538973

Interactions in context:
- isosakuranetin inhibits the reaction [Ethanol results in increased secretion of CXCL8 protein] (PMID 28013186)
- isosakuranetin inhibits the reaction [Lipopolysaccharides results in increased secretion of CXCL8 protein] (PMID 28013186)
- isosakuranetin inhibits the reaction [Ethanol results in increased secretion of IFNG protein] (PMID 28013186)
- isosakuranetin inhibits the reaction [Ethanol results in increased phosphorylation of and results in increased activity of RELA protein] (PMID 28013186)
- isosakuranetin inhibits the reaction [Ethanol results in increased secretion of TNF protein] (PMID 28013186)
- isosakuranetin inhibits the reaction [Lipopolysaccharides results in increased secretion of TNF protein] (PMID 28013186)

Effects on cell and tissue processes:
- isosakuranetin results in decreased cellular response to UV-B, in Keratinocytes, Cell Line (PMID 27598131)
- [isosakuranetin results in decreased cellular response to UV-B] which results in decreased expression of MMP1 protein, in Keratinocytes, Cell Line (PMID 27598131)
- [isosakuranetin results in decreased cellular response to UV-B] which results in decreased phosphorylation of MAPK1 protein, in Keratinocytes, Cell Line (PMID 27598131)
- [isosakuranetin results in decreased cellular response to UV-B] which results in decreased phosphorylation of MAPK3 protein, in Keratinocytes, Cell Line (PMID 27598131)
- [isosakuranetin results in decreased cellular response to UV-B] which results in decreased phosphorylation of MAPK8 protein, in Keratinocytes, Cell Line (PMID 27598131)
- [isosakuranetin results in decreased cellular response to UV-B] which results in decreased phosphorylation of MAPK9 protein, in Keratinocytes, Cell Line (PMID 27598131)
